MPS VI - Maroteaux-Lamy syndrome

Organism: Homo sapiens
Source: Reactome R-HSA-2206285

Mucopolysaccharidosis type VI (MPS VI, Maroteaux-Lamy syndrome, polydystrophic dwarfism; MIM:253200) is an autosomal recessive lysosomal storage disorder caused by a deficiency in arylsulfatase B (ARSB, N-acetyl-galactosamine 4-sulfatase; MIM:611542). It is named after two French physicians, Pierre Maroteaux and Maurice Emil Joseph Lamy. Maroteaux first described this disorder as a novel dysostosis associated with increased urinary excretion of chondroitin sulfate (CS; Maroteaux et al. 1963). The gene encoding ARSB is mapped to chromosome 5q11-q13 (Fidzianska et al. 1984) and contains 8 exons spanning about 206 kb (Karangeorgos et al. 2007). Defective ARSB results in build up of dermatan sulfate (DS) and chondroitin sulfate (CS) in soft tissues causing compression and blockages in blood vessels, nerves, trachea, corneal clouding and disrupting normal bone development. Symptoms are similar to MPS I but with normal intelligence generally (Rapini et al. 2007, Valayannopoulos et al. 2010).
References, PMID: 14091597, 6467990, 17458871, 20385007

Part of: Mucopolysaccharidoses

Steps (the source gives no order):

Reaction 1: Defective ARSB does not hydrolyse DS
Failed reaction: it does not take place, and no products form. Normal inputs: H2O + ChEBI:63519 chain
Location: lysosomal lumen
Defective catalyst: ARSB mutants:Ca2+, lacking its normal N-acetylgalactosamine-4-sulfatase activity (EC 3.1.6.12)
Arylsulfatase B using calcium cofactor (ARSB:Ca2+) hydrolyses sulfate from N-acetylgalactosamine 4-sulfate (or 6-sulfate) units (GalNAc 4-sulfate or GalNAc 6-sulfate) within chondroitin sulfate (represented here by Chebi:63519 chain). Defects in ARSB cause mucopolysaccharidosis type VI (MPS VI, Maroteaux-Lamy syndrome, polydystrophic dwarfism; MIM:253200), an autosomal recessive lysosomal storage disorder. Severe forms of the disease are caused by the ARSB mutations Y86del (Karageorgos et al. 2004), P116H (Villani et al. 1999), C117R (Jin et al. 1992), G144R (Isbrandt et al. 1994) and R95Q/H393P (Litjens et al. 1996).
Where:
  ChEBI:63519 chain = beta-D-GalNAc4S-(1->4)-beta-D-IdoA2S-(1->3)-beta-D-GalNAc4S-(1->4)-beta-D-GlcA-(1->3)-beta-D-Gal-(1->3)-beta-D-Gal-(1->4)-beta-D-Xyl(4-)
  ARSB mutants:Ca2+ = complex of Ca2+, ARSB mutants
  ARSB mutants = any of ARSB C117R, ARSB G144R, ARSB P116H, ARSB R95Q, ARSB Y86del, ARSB H393P
  ARSB Y86del: with Deletion of residues 86 to 86
References, PMID: 14974081, 8116615, 10036316, 8651289, 1550123

Reaction 2: Defective ARSB does not hydrolyse C4S/C6S chains
Failed reaction: it does not take place, and no products form. Normal inputs: H2O + C4S/C6S chains
Location: lysosomal lumen
Defective catalyst: ARSB mutants:Ca2+, lacking its normal N-acetylgalactosamine-4-sulfatase activity (EC 3.1.6.12)
Arylsulfatase B using calcium cofactor (ARSB:Ca2+) hydrolyses sulfate from N-acetylgalactosamine 4-sulfate (or 6-sulfate) units (GalNAc 4-sulfate or GalNAc 6-sulfate) within chondroitin sulfate. Defects in ARSB cause mucopolysaccharidosis type VI (MPS VI, Maroteaux-Lamy syndrome, polydystrophic dwarfism; MIM:253200), an autosomal recessive lysosomal storage disorder. Severe forms of the disease are caused by the ARSB mutations Y86del (Karageorgos et al. 2004), P116H (Villani et al. 1999), C117R (Jin et al. 1992), G144R (Isbrandt et al. 1994) and R95Q/H393P (Litjens et al. 1996).
Where:
  C4S/C6S chains = any of C4S chain, C6S chain
  C4S chain = beta-D-GalNAc-(1->4)-beta-D-GlcA-(1->3)-beta-D-GalNAc4S-(1->4)-beta-D-GlcA-(1->3)-beta-D-Gal-(1->3)-beta-D-Gal-(1->4)-beta-D-Xyl(3-)
  C6S chain = beta-D-GalNAc-(1->4)-beta-D-GlcA-(1->3)-beta-D-GalNAc6S-(1->4)-beta-D-GlcA-(1->3)-beta-D-Gal-(1->3)-beta-D-Gal-(1->4)-beta-D-Xyl(3-)
References, PMID: 14974081, 8116615, 10036316, 8651289, 1550123

Genes (1): ARSB